Kinetic measurements of one enzymatic reaction
Acinetobacter baylyi: 2,5-dioxovalerate dehydrogenase (EC 1.2.1.26), ACIAD0131 (Q6FFQ0). Source: New insights into the alternative D-glucarate degradation pathway (PMID 18364348).
  forward direction; rate law Michaelis-Menten; recombinant; pH 7.5, 22 °C; Km(Acetaldehyde) 0.0039 ± 0.0009 M, concentration(NADP+) 0.0001 M, kcat 0.41 ± 0.03 s^-1, kcat/Km(Acetaldehyde) 100 M^-1 s^-1
Aromatoleum aromaticum: phenylacetaldehyde dehydrogenase (EC 1.2.1.39), ebA4954 (Q5P171). Source: Simultaneous involvement of a tungsten-containing aldehyde:ferredoxin oxidoreductase and a phenylacetaldehyde dehydrogenase in anaerobic phenylalanine metabolism (PMID 24214948).
  forward direction; rate law Hill Cooperativity; recombinant; 28 °C; kcat 6 s^-1, concentration(NADP+) 0.001 M, S_half(Acetaldehyde) 0.096 M, kcat/S_half(Acetaldehyde) 63 M^-1 s^-1
Arthrobacter nicotinovorans: aldehyde dehydrogenase (NADP+) (EC 1.2.1.4), aldh (Q8GAK7). Source: Evidence of a plasmid-encoded oxidative xylose-catabolic pathway in Arthrobacter nicotinovorans pAO1 (PMID 23063486).
  forward direction; rate law Ordered Bi Bi; recombinant; pH 8.4, 28 °C; kcat 0.75 ± 0.11 s^-1, concentration(unknown compound) 0.005 mg/ml, concentration(NADP+) 0.0001 M, Km(Acetaldehyde) 0.0025 ± 0.0006 M, concentration(Acetaldehyde) 0.001 to 0.1 M, kcat/Km(Acetaldehyde) 300 M^-1 s^-1
Equus caballus: aldehyde dehydrogenase (NAD+) (EC 1.2.1.3), ALDH2 (P12762). Source: Horse liver aldehyde dehydrogenase. Purification and characterization of two isozymes (PMID 1244351).
  forward direction; tissue liver; rate law Michaelis-Menten; recombinant; pH 7, 25 °C; concentration(Acetaldehyde) 0.001 M, concentration(NADP+) 0.001 M, Vmax 5.833e-06 mol s^-1 g^-1, Km(NADP+) 0.01 M
  forward direction; tissue liver; rate law Michaelis-Menten; recombinant; pH 7, 25 °C; concentration(Acetaldehyde) 0.001 M, concentration(NADP+) 0.001 M, Vmax 2.167e-06 mol s^-1 g^-1, Km(NADP+) 0.0007 M
Escherichia coli: aminobutyraldehyde dehydrogenase (EC 1.2.1.19), patD (P77674). Source: Crystal structure and kinetics identify Escherichia coli YdcW gene product as a medium-chain aldehyde dehydrogenase (PMID 15381418).
  forward direction; recombinant; pH 7.7, 22 °C; concentration(Acetaldehyde) 0 to 0.1 M, concentration(NADP+) 0.0005 M, Km(Acetaldehyde) 0.028 ± 0.008 M, Vmax/Km(Acetaldehyde) 5 M^-1 s^-1, concentration(unknown compound) 5e-07 to 1e-06 M, Vmax 0.15 ± 0.02 s^-1
Escherichia coli: aldehyde dehydrogenase (NADP+) (EC 1.2.1.4), aldB (P37685). Source: Isolation and characterization of an aldehyde dehydrogenase encoded by the aldB gene of Escherichia coli (PMID 15659684).
  forward direction; recombinant; pH 7.5, 25 °C; Vmax 3.333e-05 katal g^-1, concentration(NADP+) 5e-05 to 0.0005 M, concentration(unknown compound) 0.01 to 0.015 mg/ml, kcat/Km(Acetaldehyde) 3750 M^-1 s^-1, concentration(Acetaldehyde) 0.0001 to 0.001 M, Km(Acetaldehyde) 2.5e-06 M
  forward direction; recombinant; pH 7.5, 25 °C; concentration(NADP+) 5e-05 to 0.0005 M, concentration(unknown compound) 0.01 to 0.015 mg/ml, Vmax 3.333e-05 katal g^-1, Kd(NADP+) 3.5e-05 M, Km(Acetaldehyde) 3.5e-06 M, concentration(Acetaldehyde) 0.0001 to 0.001 M, Km(NADP+) 6.5e-05 M
  forward direction; activated by Mg2+; recombinant; pH 7.5, 25 °C; Kd(NADP+) 8e-05 M, Vmax 7.5e-05 katal g^-1, concentration(Acetaldehyde) 0.0001 to 0.001 M, Km(Acetaldehyde) 2.7e-06 M, Km(NADP+) 0.000102 M, concentration(unknown compound) 0.01 to 0.015 mg/ml, concentration(Mg2+) 0.0004 M, concentration(NADP+) 5e-05 to 0.0005 M
Homo sapiens: aldehyde dehydrogenase [NAD(P)+] (EC 1.2.1.5).
  forward direction; rate law Michaelis-Menten; recombinant; pH 8, 25 °C; Km(Acetaldehyde) 0.007034 ± 0.000635 M, concentration(Acetaldehyde) 0 to 0.07 M, Vmax 9.075e-05 ± 2.217e-06 mol s^-1 g^-1, concentration(NADP+) 0.0025 M
  forward direction; rate law Michaelis-Menten; pH 8.1, 37 °C; Vmax/Km(Acetaldehyde) 0.005 l g^-1 s^-1, Vmax 0.0004443 mol s^-1 g^-1, concentration(Acetaldehyde) 0.004 to 0.2 M, Km(Acetaldehyde) 0.081 M, specific enz. activity 3.583e-08 mol s^-1 g^-1, concentration(NADP+) 0.004 M
Homo sapiens: aldehyde dehydrogenase [NAD(P)+] (EC 1.2.1.5). Source: Identification and characterization of a novel class 3 aldehyde dehydrogenase overexpressed in a human breast adenocarcinoma cell line exhibiting oxazaphosphorine-specific acquired resistance (PMID 8328987).
  forward direction; tissue liver
  forward direction; tissue placenta
  forward direction; tissue lung
  values for wildtype ALDH class 3, pH 8.1, 37.0 °C: Km(Acetaldehyde) 0.081 M
Homo sapiens: L-glutamate gamma-semialdehyde dehydrogenase (EC 1.2.1.88).
  forward direction; rate law Michaelis-Menten; pH 8.5, 25 °C; concentration(NADP+) 0.0001 to 0.0009 M, Vmax 1.167e-05 mol s^-1 g^-1, Km(NADP+) 0.00035 M, concentration(Acetaldehyde) 0.015 M
Rattus norvegicus: aldehyde dehydrogenase (NADP+) (EC 1.2.1.4). Source: The subcellular distribution and properties of aldehyde dehydrogenases in rat liver (PMID 4149764).
  forward direction; tissue liver; rate law Michaelis-Menten; pH 8.8, 23 °C; Km(Acetaldehyde) 0.0005 M, concentration(Acetaldehyde) 5e-05 to 0.005 M, concentration(NADP+) 0.0025 M
  forward direction; tissue liver; rate law Michaelis-Menten; pH 8.8, 23 °C; concentration(NADP+) 0 to 0.0025 M, concentration(Acetaldehyde) 0.005 M, Km(NADP+) 0.0031 M
  forward direction; tissue liver; rate law Michaelis-Menten; pH 8.8, 23 °C; Km(Acetaldehyde) 0.0006 M, concentration(Acetaldehyde) 5e-05 to 0.005 M, concentration(NADP+) 0.0025 M
  forward direction; tissue liver; rate law Michaelis-Menten; pH 8.8, 23 °C; concentration(NADP+) 0 to 0.0025 M, concentration(Acetaldehyde) 0.005 M, Km(NADP+) 0.0025 M
Saccharomyces cerevisiae: aldehyde dehydrogenase (NADP+) (EC 1.2.1.4).
  forward direction; rate law Michaelis-Menten; pH 7.7, 23 °C; concentration(Mg2+) 0.015 M, concentration(Acetaldehyde) 0.0005 M, concentration(NADP+) 0 to 0.00015 M, Km(NADP+) 1.4e-05 M
  forward direction; rate law Michaelis-Menten; pH 7.7, 23 °C; Km(Acetaldehyde) 3.5e-05 M, concentration(NADP+) 6.5e-05 M, concentration(Acetaldehyde) 0 to 0.0003 M, concentration(Mg2+) 0.015 M
  forward direction; rate law Ternary Complex Mechanism; pH 7.5, 25 °C; Km(Acetaldehyde) 0.0001 M, concentration(Acetaldehyde) 3e-05 to 0.0012 M, concentration(NADP+) 4e-05 to 0.0017 M, unknown 1.26e-09 ± 6e-11 M^2 s, unknown(NADP+) 3e-06 ± 1.5e-07 M s, Kd(NADP+) 0.00028 M, kcat 22 s^-1, unknown(Acetaldehyde) 4.5e-06 ± 4.5e-07 M s, unknown 0.045 ± 0.004 s, Km(NADP+) 6.6e-05 M
  forward direction; rate law Ternary Complex Mechanism; pH 7.5, 25 °C; unknown 0.016 ± 0.0025 s, concentration(Acetaldehyde) 5.6e-06 to 0.000106 M, concentration(Mg2+) 0.019 M, concentration(NADP+) 5e-06 to 7e-05 M, Km(NADP+) 8.7e-06 M, unknown(Acetaldehyde) 9e-07 ± 1.5e-07 M s, kcat 63 s^-1, Kd(NADP+) 3.6e-06 M, Km(Acetaldehyde) 6e-05 M, unknown(NADP+) 1.3e-07 ± 2.5e-07 M s, unknown 3.2e-12 ± 6.4e-13 M^2 s
Saccharomyces cerevisiae: aldehyde dehydrogenase (NADP+) (EC 1.2.1.4), ALD6 (P54115). Source: Molecular cloning, characterization, and potential roles of cytosolic and mitochondrial aldehyde dehydrogenases in ethanol metabolism in Saccharomyces cerevisiae (PMID 9473035).
  forward direction; recombinant; pH 7.4; concentration(Acetaldehyde) 0.0009 M, Vmax 0.0004 mol s^-1 g^-1, Km(NADP+) 4e-05 M
  forward direction; recombinant; pH 7.4; concentration(NADP+) 0.002 M, Km(Acetaldehyde) 2.4e-05 M, Vmax 0.0004 mol s^-1 g^-1
Saccharomyces cerevisiae: aldehyde dehydrogenase [NAD(P)+] (EC 1.2.1.5), ALD5 (P40047). Source: Molecular cloning, characterization, and potential roles of cytosolic and mitochondrial aldehyde dehydrogenases in ethanol metabolism in Saccharomyces cerevisiae (PMID 9473035).
  forward direction; recombinant; pH 7.4; Km(Acetaldehyde) 5.8e-05 M, Vmax 1.833e-05 mol s^-1 g^-1, concentration(NADP+) 0.01 M
  forward direction; recombinant; pH 7.4; Vmax 1.833e-05 mol s^-1 g^-1, Km(NADP+) 0.00064 M, concentration(Acetaldehyde) 0.0012 M
Saccharomyces cerevisiae: aldehyde dehydrogenase [NAD(P)+] (EC 1.2.1.5), ALD4 (P46367). Source: Molecular cloning, characterization, and potential roles of cytosolic and mitochondrial aldehyde dehydrogenases in ethanol metabolism in Saccharomyces cerevisiae (PMID 9473035).
  forward direction; pH 7.4; Km(NADP+) 0.0014 M, concentration(Acetaldehyde) 0.00018 M, Vmax 8.667e-05 mol s^-1 g^-1
  forward direction; pH 7.4; Km(Acetaldehyde) 1e-05 M, concentration(NADP+) 0.015 M, Vmax 8.667e-05 mol s^-1 g^-1

Reaction: H2O + NADP+ + Acetaldehyde <-> H+ + NADPH + Acetate (SABIO-RK)